Compound: alpha-D-Glucosyl-1,6-alpha-D-glucosyl-1,6-alpha-D-glucosyl-1,3-1-O-alkyl-2-O-acylglycerol
KEGG compound C04909

## Properties
  Formula: C22H36O19R2

## Reactions
  3'-Phosphoadenylyl sulfate + alpha-D-Glucosyl-1,6-alpha-D-glucosyl-1,6-alpha-D-glucosyl-1,3-1-O-alkyl-2-O-acylglycerol <=> Adenosine 3',5'-bisphosphate + 6-Sulfo-alpha-D-glucosyl-1,6-alpha-D-glucosyl-1,6-alpha-D-glucosyl-1,3-1-O-alkyl-2-O-acylglycerol (R04643, EC 2.8.2.19)

## Classification
  Lipids > GL  Glycerolipids > GL05 Glycosyldiradylglycerols > GL0502 Glycosylalkylacylglycerols

## Comment
  Generic compound in reaction hierarchy

## Cross-references
  PubChem: 7459
  ChEBI: 16295
